Hsd17b6, hydroxysteroid (17-beta) dehydrogenase 6 (Mus musculus)
============================================================

Lipid-related gene in the LIPID MAPS Proteome Database (LMP005318). Gene ID 27400. UniProt Q9R092.

Synonyms: 17betaHSD9; Hsd17b9; Rdh8
Alternate names: 17-beta-hydroxysteroid dehydrogenase type 6; 17-beta-HSD6; 17-beta-HSD9; 17-beta-HSD 6; 3-alpha->beta-HSE; 3-alpha->beta-hydroxysteroid epimerase; hydroxysteroid 17-beta dehydrogenase 9; hydroxysteroid (17-beta) dehydrogenase 9; oxidative 3-alpha hydroxysteroid dehydrogenase
Map Location: 10 D3 10
EC Number: 1.1.1.105
Catalytic Activity: 17-beta-estradiol + NAD(P)(+) = estrone + NAD(P)H.
Catalytic Activity: All-trans-retinol-[cellular-retinol-binding- protein] + NAD(+) = all-trans-retinal-[cellular-retinol-binding- protein] + NADH.
Catalytic Activity: Testosterone + NAD(+) = androstenedione + NADH.
Function: NAD-dependent oxidoreductase with broad substrate specificity that shows both oxidative and reductive activity (in vitro). Has 17-beta-hydroxysteroid dehydrogenase activity towards various steroids (in vitro). Converts 5-alpha-androstan-3- alpha,17-beta-diol to androsterone and estradiol to estrone (in vitro). Has 3-alpha-hydroxysteroid dehydrogenase activity towards androsterone (in vitro). Has retinol dehydrogenase activity towards all-trans-retinol (in vitro). {ECO:0000269 PubMed:10537158}.
Similarity: Belongs to the short-chain dehydrogenases/reductases (SDR) family. {ECO:0000305}.
Subcellular Location: Microsome membrane {ECO:0000269 PubMed:10537158}; Peripheral membrane protein {ECO:0000269 PubMed:10537158}; Lumenal side {ECO:0000269 PubMed:10537158}. Early endosome membrane {ECO:0000305}; Peripheral membrane protein {ECO:0000305}; Lumenal side {ECO:0000305}.
Tissue Specificity: Detected in liver. {ECO:0000269 PubMed:10537158}.
KEGG pathways: Metabolic pathways; Retinol metabolism; Steroid hormone biosynthesis
GO function: estradiol 17-beta-dehydrogenase activity (IEA); retinol dehydrogenase activity (IEA); testosterone dehydrogenase (NAD+) activity (IEA)
GO process: steroid metabolic process (IEA)
GO component: endoplasmic reticulum (IEA); endosome (IEA); membrane (IEA)
Domains: Glucose/ribitol dehydrogenase; NAD(P)-binding domain; Short-chain dehydrogenase/reductase SDR; Short-chain dehydrogenase/reductase, conserved site